LEM3 (SGD:S000005267)
GO-CAM causal activity model. Organism: Saccharomyces cerevisiae S288C.

Annotated activities:
- LEM3 acts in cell surface receptor signaling pathway [mutant phenotype: PMID 11063677]
- LEM3 acts in phospholipid translocation [mutant phenotype: PMID 12842877]
- LEM3 acts in regulation of vacuole organization [genetic interaction: PMID 25359886]
Other statements:
- LEM3 (contributes to aminophospholipid flippase activity) [mutant phenotype: PMID 12133835]
- LEM3 (contributes to phosphatidylcholine flippase activity) [mutant phenotype: PMID 12133835]
- LEM3 (located in cytoplasm) [high throughput direct assay: PMID 11914276]
- LEM3 (located in endoplasmic reticulum) [high throughput direct assay: PMID 26928762]
- LEM3 (located in plasma membrane) [direct assay: PMID 12133835]
- LEM3 (part of phospholipid-translocating ATPase complex) [physical interaction: PMID 15090616]